ARHGEF15 (Homo sapiens): relations recorded in Comparative Toxicogenomics Database

ARHGEF15 is affected by benzo[a]pyrene [PMID 27901495]; benzo[e]pyrene [PMID 30157460]; butanal [PMID 26079696]; carcinogenic agent [PMID 22269147]; cobalt dichloride [PMID 19320972]; doxorubicin [PMID 29803840]; methapyrilene [PMID 30157460]; mutagen [PMID 22269147]; silicon dioxide [PMID 25895662]; triclosan [PMID 30510588].